Organism: Homo sapiens

Regulation collected from pathway and interaction resources:
MAP3K1 (Mitogen-activated protein kinase kinase kinase 1) acts on [this gene product] [PhosphoPoint, SPIKE; PMID 14743216]
MAP3K14 (Mitogen-activated protein kinase kinase kinase 14) acts on [this gene product] [PhosphoPoint, SPIKE; PMID 14743216]
Binding partners, no direction known: RGS17 [HuRI, IntAct; PMID 25416956, 32296183]; RPL11 [HINT, IntAct; PMID 32669547, 33961781, 35271311, 37020024, 30021884]

Intercellular roles and location: ecm, intracellular

Target: RPL10A
Identifier: P62906
Protein name: Large ribosomal subunit protein uL1